Target: CD79A+CD79B
Organism: Homo sapiens
Identifier: complex of P11912_P40259

Regulation collected from pathway and interaction resources:
Binding partners, no direction known: CD19 [SPIKE]

Intercellular roles and location: adhesion, cell adhesion, cell surface, extracellular, intracellular, plasma membrane, plasma membrane transmembrane, receptor, transmembrane